Naa16: innate immunity interactions
Curated in InnateDB. Organism: Mus musculus.

- Stat4 interacts with Naa16 (transcriptional regulation; Naa16 dna). chromatin immunoprecipitation array, CD4-positive helper T cell, PMID 19710469